Mir455 (MGI:MGI:3629649)
Organism: Mus musculus
Type: Gene Ontology causal activity model

Annotated activities:
- Mir455 acts causally upstream of or within sensory perception of sound [expression pattern: PMID 23646144]
- Mir455 acts causally upstream of or within cellular response to amino acid stimulus (occurs in liver) [direct assay: PMID 20548288]
- Mir455 acts causally upstream of or within male sex differentiation [expression pattern: PMID 23946534]
- Mir455 acts causally upstream of or within cellular response to leukemia inhibitory factor [expression pattern: PMID 20439489]
Other statements:
- Mir455 (part of RISC complex) [direct assay: PMID 23185045]